EC 2.3.1.47: 8-amino-7-oxononanoate synthase (BRENDA) (part 1 of 2)
Reaction: pimeloyl-[acyl-carrier protein] + L-alanine = 8-Amino-7-oxononanoate + CO2 + holo-[acyl-carrier protein]
Class: Transferases > Acyltransferases > Transferring groups other than aminoacyl groups
Synonyms: 7,8-diaminopelargonic acid aminotransferase, 7-KAP synthetase, 7-keto-8-aminopelargonate synthase, 7-keto-8-aminopelargonate synthetase, 7-keto-8-aminopelargonic acid synthase, 7-keto-8-aminopelargonic acid synthetase, 7-keto-8-aminopelargonic synthetase, 7-oxo-8-aminononanoate synthase, 8-amino-7-oxononanoate synthase, 8-amino-7-oxopelargonate synthase, AONS, AOP synthase, AtbioF, BioF, bioF protein, DAPA AT, KAPA synthase, KAPA synthetase, KAPAS, More, synthase, 7-oxo-8-aminononanoate, synthetase, 7-keto-8-aminopelargonate
BRENDA pathways: biotin biosynthesis
MetaCyc pathways: 8-amino-7-oxononanoate biosynthesis I; 8-amino-7-oxononanoate biosynthesis II; 8-amino-7-oxononanoate biosynthesis III; 8-amino-7-oxononanoate biosynthesis IV; biotin biosynthesis from 8-amino-7-oxononanoate I
KEGG pathways: Biotin metabolism

Protein:
- Lipomyces starkeyi, Lysinibacillus sphaericus, Lysinibacillus sphaericus IFO 3525, Sporidiobolus salmonicolor, Sporobolomyces coprophilus, Alcaligenes faecalis, Bacillus subtilis, Citrobacter freundii, Enterobacter cloacae, Erwinia aroidea, Escherichia coli, Klebsiella aerogenes, Kocuria rosea, Pseudomonas fluorescens, Mycobacterium tuberculosis, Acetivibrio thermocellus, Acetivibrio thermocellus ATCC 27405, Aquifex aeolicus, Geobacillus kaustophilus, Geobacillus kaustophilus JCM 12893, Symbiobacterium thermophilum, Symbiobacterium thermophilum IAM14863, Thermosynechococcus vestitus, Arabidopsis thaliana, Daldinia eschscholtzii, Cylindrospermopsis raciborskii, Cylindrospermopsis raciborskii T3 [Izumi 1981, Izumi 1973a, Izumi 1973b, Ploux 1996, Ploux 1999, Spinelli 1996, Webster 1998, Webster 2000, Kerbarh 2006, Alexeev 2006, Mann 2009, Kubota 2012, Cho 2012, Hwang 2010, Lin 2019, Chun 2019]
- C268; Escherichia coli, Escherichia coli C268 [Mann 2009]
- biotin-auxotroph mutants, derived from K-12 parent strain Y10-1; Escherichia coli [Eidenberg 1968]
- gene Rv1569; Mycobacterium tuberculosis [Bhor 2006]
- gene bioF; Lysinibacillus sphaericus, Escherichia coli [Ploux 1992, Otsuka 1988, Webster 1998]
- bioF (A0QX65) (gene bioF); Mycolicibacterium smegmatis, Mycolicibacterium smegmatis ATCC 700084 [Fan 2014, Fan 2015]
- bioF (P12998); Escherichia coli [Alexeev 1998, Turbeville 2011, Manandhar 2018]
- bioF (P53556); Bacillus subtilis, Bacillus subtilis 168 [Manandhar 2018]
- BIOF (Q8GW43); Arabidopsis thaliana [Hahn 2015]
- BIOF (Q8GW43) (ecotype Wassilewskija); Arabidopsis thaliana [Pinon 2005]

Reaction and mechanism:
- pimeloyl-[acyl-carrier protein] + L-alanine = 8-amino-7-oxononanoate + CO2 + holo-[acyl-carrier protein] (Schiff base formation between D- or L-alanine and pyridoxal-5'-phophate in the active site); Lysinibacillus sphaericus [Ploux 1999]
- pimeloyl-[acyl-carrier protein] + L-alanine = 8-amino-7-oxononanoate + CO2 + holo-[acyl-carrier protein] (analysis of the reaction mechanism via an enzyme-bound intermediate beta-ketoacid pyridoxal-5'-phosphate aldimine, presence of multiple catalytic residues in the Escherichia coli enzyme); Escherichia coli [Kerbarh 2006]
- pimeloyl-[acyl-carrier protein] + L-alanine = 8-amino-7-oxononanoate + CO2 + holo-[acyl-carrier protein] (binding of pimeloyl-CoA causes a conformational change in the active site); Lysinibacillus sphaericus [Ploux 1999]
- pimeloyl-[acyl-carrier protein] + L-alanine = 8-amino-7-oxononanoate + CO2 + holo-[acyl-carrier protein] (binding study of L-alanine and D-alanine to the enzyme); Lysinibacillus sphaericus, Escherichia coli [Ploux 1999, Webster 2000]
- pimeloyl-[acyl-carrier protein] + L-alanine = 8-amino-7-oxononanoate + CO2 + holo-[acyl-carrier protein] (detailed catalytic reaction mechanism, overview); Escherichia coli [Alexeev 2006]
- pimeloyl-[acyl-carrier protein] + L-alanine = 8-amino-7-oxononanoate + CO2 + holo-[acyl-carrier protein] (formation of an external intermediate beta-ketoacid pyridoxal-5'-phosphate aldimine, preference for L-alanine); Mycobacterium tuberculosis [Bhor 2006]
- pimeloyl-[acyl-carrier protein] + L-alanine = 8-amino-7-oxononanoate + CO2 + holo-[acyl-carrier protein] (reaction mechanism); Lysinibacillus sphaericus, Escherichia coli [Ploux 1996, Webster 1998, Alexeev 1998, Webster 2000]
- pimeloyl-[acyl-carrier protein] + L-alanine = 8-amino-7-oxononanoate + CO2 + holo-[acyl-carrier protein] (reaction mechanism could be shared by all alpha-oxoamine synthases); Lysinibacillus sphaericus [Ploux 1996]
- pimeloyl-[acyl-carrier protein] + L-alanine = 8-amino-7-oxononanoate + CO2 + holo-[acyl-carrier protein] (reaction mechanism, formation of the pyridoxal-phosphate-stabilized carbanion by abstraction of the C2-H proton of the alanine-pyridoxal-phosphate aldimine, followed by acylation and decarboxylation); Lysinibacillus sphaericus [Ploux 1996, Webster 1998]
- pimeloyl-[acyl-carrier protein] + L-alanine = 8-amino-7-oxononanoate + CO2 + holo-[acyl-carrier protein] (via an AtbioF-PLP internal aldimine complex, i.e. a Schiff base formed between PLP and a Lys residue in the protein); Arabidopsis thaliana [Pinon 2005]

Natural substrates and products:
- the enzyme catalyzes the first committed enzyme of the biotin synthesis pathway; Arabidopsis thaliana [Pinon 2005]
- (S)-8-amino-7-oxononanoic acid + S-adenosyl-L-methionine -> (7R,8S)-diaminopelargonic acid + S-adenosyl-(4-methylthio-2-oxobutanoic acid) (37°C, direct assay with 100 mM N-(2-hydroxyethyl)piperazine-N'-(2-propanesulfonic acid) buffer (pH 8.6), 0.1 mM pyridoxal 5'-phosphate, 1 mM S-adenosyl-L-methionine, 2 microM (S)-8-amino-7-oxononanoic acid); Mycobacterium tuberculosis [Mann 2009]
- (S)-8-amino-7-oxononanoic acid + S-adenosyl-L-methionine -> (7R,8S)-diaminopelargonic acid + S-adenosyl-(4-methylthio-2-oxobutanoic acid) (37°C, direct assay with 100 mM N-(2-hydroxyethyl)piperazine-N'-(2-propanesulfonic acid) buffer (pH 8.6), 0.1 mM pyridoxal 5'-phosphate, varying S-adenosyl-L-methionine, 9 microM (S)-8-amino-7-oxononanoic acid, varying inhibitor concentration); Escherichia coli, Escherichia coli C268 [Mann 2009]
- 6-carboxyhexanoyl-CoA + L-alanine -> 8-amino-7-oxononanoate + CoA + CO2; Escherichia coli [Alexeev 2006]
- 6-carboxyhexanoyl-CoA + L-alanine -> 8-amino-7-oxononanoate + CoA + CO2 (first committed step in the biotin biosynthesis pathway); Mycobacterium tuberculosis [Bhor 2006]
- 6-carboxyhexanoyl-CoA + L-alanine -> 8-amino-7-oxononanoate + CoA + CO2 (i.e. pimeloyl-CoA; product: i.e. 7-oxo-8-amino-pelargonic acid); Lysinibacillus sphaericus, Lipomyces starkeyi, Sporidiobolus salmonicolor, Sporobolomyces coprophilus, Escherichia coli, Alcaligenes faecalis, Bacillus subtilis, Enterobacter cloacae, Kocuria rosea, Pseudomonas fluorescens, Klebsiella aerogenes, Citrobacter freundii, Erwinia aroidea [Izumi 1981, Eidenberg 1968, Izumi 1973a, Izumi 1973b, Webster 1998, Alexeev 1998]
- 6-carboxyhexanoyl-CoA + L-alanine -> 8-amino-7-oxononanoate + CoA + CO2 (reaction in biotin biosynthesis; product: i.e. 7-oxo-8-amino-pelargonic acid); Lysinibacillus sphaericus, Lipomyces starkeyi, Sporidiobolus salmonicolor, Sporobolomyces coprophilus, Escherichia coli, Alcaligenes faecalis, Bacillus subtilis, Enterobacter cloacae, Kocuria rosea, Pseudomonas fluorescens, Klebsiella aerogenes, Citrobacter freundii, Erwinia aroidea [Izumi 1981, Eidenberg 1968, Izumi 1973a, Izumi 1973b, Webster 1998, Alexeev 1998]
- 6-carboxyhexanoyl-CoA + L-alanine -> 8-amino-7-oxononanoate + CoA + CO2 (the enzyme catalyzes the first committed step in the four step pathway, the decarboxylative condensation of L-alanine and pimeloyl-CoA to give (7S)-8-amino-7-oxononanoate); Escherichia coli [Kerbarh 2006]
- 6-carboxyhexanoyl-CoA + L-alanine => 8-amino-7-oxononanoate + CoA + CO2 (i.e. pimeloyl-CoA; product: i.e. 7-oxo-8-amino-pelargonic acid); Lysinibacillus sphaericus, Escherichia coli [Ploux 1992, Otsuka 1988, Ploux 1996, Ploux 1999, Webster 2000]
- 6-carboxyhexanoyl-CoA + L-alanine => 8-amino-7-oxononanoate + CoA + CO2 (reaction in biotin biosynthesis; product: i.e. 7-oxo-8-amino-pelargonic acid); Lysinibacillus sphaericus, Escherichia coli [Ploux 1992, Otsuka 1988, Ploux 1996, Ploux 1999, Webster 2000]
- 6-carboxyhexanoyl-CoA + L-alanine => 8-amino-7-oxononanoate + CoA + CO2 (second step in biotin biosynthesis; product: i.e. 7-oxo-8-amino-pelargonic acid); Lysinibacillus sphaericus [Ploux 1996, Ploux 1999]
- pimeloyl-[acyl-carrier protein] + L-alanine -> 8-amino-7-oxononanoate + CO2 + holo-[acyl-carrier protein]; Mycolicibacterium smegmatis, Mycolicibacterium smegmatis ATCC 700084, Arabidopsis thaliana [Fan 2014, Fan 2015, Hahn 2015]
- pimeloyl-CoA + L-alanine -> 8-amino-7-oxononanoate + CoA + CO2; Arabidopsis thaliana [Pinon 2005]

Substrates and products:
- pimeloyl-CoA forms a quinonoid with L- or D-KAPA; Mycobacterium tuberculosis [Bhor 2006]
- the enzyme is unable to utilize pimeloyl-[acyl carrier protein]; Bacillus subtilis, Bacillus subtilis 168 [Manandhar 2018]
- (R)-8-amino-7-oxononanoic acid + S-adenosyl-L-methionine -> (7R,8S)-diaminopelargonic acid + S-adenosyl-(4-methylthio-2-oxobutanoic acid) (8.6% product is formed matching the portion of S-enantiomer substrate (9.3%),37°C, direct assay with 100 mM N-(2-hydroxyethyl)piperazine-N'-(2-propanesulfonic acid) buffer (pH 8.6), 0.1 mM pyridoxal 5'-phosphate, 1 mM S-adenosyl-L-methionine, 10 microM (R)-8-amino-7-oxononanoic acid); Mycobacterium tuberculosis [Mann 2009]
- (S)-8-amino-7-oxononanoic acid + (R)-8-amino-7-oxononanoic acid + S-adenosyl-L-methionine -> (7R,8S)-diaminopelargonic acid + S-adenosyl-(4-methylthio-2-oxobutanoic acid) (46.3% product is formed from the racemic substrate, 37°C, direct assay with 100 mM N-(2-hydroxyethyl)piperazine-N'-(2-propanesulfonic acid) buffer (pH 8.6), 0.1 mM pyridoxal 5'-phosphate, 1 mM S-adenosyl-L-methionine, 2 microM racemic 8-amino-7-oxononanoic acid); Mycobacterium tuberculosis [Mann 2009]
- (S)-8-amino-7-oxononanoic acid + S-adenosyl-L-methionine -> (7R,8S)-diaminopelargonic acid + S-adenosyl-(4-methylthio-2-oxobutanoic acid) (93.2% product is formed matching the portion of S-enantiomer substrate (94.6%), 37°C, direct assay with 100 mM N-(2-hydroxyethyl)piperazine-N'-(2-propanesulfonic acid) buffer (pH 8.6), 0.1 mM pyridoxal 5'-phosphate, 1 mM S-adenosyl-L-methionine, 2 microM (S)-8-amino-7-oxononanoic acid); Mycobacterium tuberculosis [Mann 2009]
- 6-carboxyhexanoyl-CoA + D-alanine -> 8-amino-7-oxononanoate + CoA + CO2 (the L-isomer of the amino acid is preferred, D-alanine shows 5fold slower reaction, interaction analysis, overview; product: i.e. D-KAPA); Mycobacterium tuberculosis [Bhor 2006]
- 6-carboxyhexanoyl-CoA + L-alanine -> 8-amino-7-oxononanoate + CoA + CO2 (L-cysteine cannot replace L-alanine; product: i.e. 7-oxo-8-amino-pelargonic acid); Lysinibacillus sphaericus, Kocuria rosea, Pseudomonas fluorescens [Izumi 1973a]
- 6-carboxyhexanoyl-CoA + L-alanine -> 8-amino-7-oxononanoate + CoA + CO2 (a Claisen condensation); Escherichia coli [Kerbarh 2006]
- 6-carboxyhexanoyl-CoA + L-alanine -> 8-amino-7-oxononanoate + CoA + CO2 (absolutely specific for L-alanine; product: i.e. 7-oxo-8-amino-pelargonic acid); Lysinibacillus sphaericus [Izumi 1973b]
- 6-carboxyhexanoyl-CoA + L-alanine -> 8-amino-7-oxononanoate + CoA + CO2 (the L-isomer of the amino acid is preferred giving a 5fold faster reaction, interaction analysis, overview; product: i.e. L-KAPA); Mycobacterium tuberculosis [Bhor 2006]
- 6-carboxyhexanoyl-CoA + L-serine -> 9-hydroxy-8-amino-7-oxononanoate + CoA (low activity); Escherichia coli [Eidenberg 1968]
- acetyl-CoA + L-arginine -> N-[(4S)-4-amino-5-oxohexyl]guanidine + CO2 + CoA; Cylindrospermopsis raciborskii, Cylindrospermopsis raciborskii T3 [Chun 2019]
- benzoyl-CoA + L-arginine -> N-[(4S)-4-amino-5-oxo-5-phenylpentyl]guanidine + CO2 + CoA; Cylindrospermopsis raciborskii, Cylindrospermopsis raciborskii T3 [Chun 2019]
- butanoyl-CoA + L-arginine -> N-[(4S)-4-amino-5-oxooctyl]guanidine + CO2 + CoA; Cylindrospermopsis raciborskii, Cylindrospermopsis raciborskii T3 [Chun 2019]
- cyclopentanoyl-CoA + L-arginine -> N-[(4S)-4-amino-5-cyclopentyl-5-oxopentyl]guanidine + CO2 + CoA; Cylindrospermopsis raciborskii, Cylindrospermopsis raciborskii T3 [Chun 2019]
- glycine + acetyl-CoA -> ?; Symbiobacterium thermophilum, Symbiobacterium thermophilum IAM14863 [Kubota 2012]
- glycine + pimeloyl-CoA -> ?; Symbiobacterium thermophilum, Symbiobacterium thermophilum IAM14863 [Kubota 2012]
- hexanoyl-CoA + L-arginine -> N-[(4S)-4-amino-5-oxodecyl]guanidine + CO2 + CoA; Cylindrospermopsis raciborskii, Cylindrospermopsis raciborskii T3 [Chun 2019]
- indole-3-carboxylic acid + 1-(2,6-dihydroxyphenyl)-butan-1-one -> indolchromin A + CO2 + H2O; Daldinia eschscholtzii [Lin 2019]
- isobutanoyl-CoA + L-arginine -> N-[(4S)-4-amino-6-methyl-5-oxoheptyl]guanidine + CO2 + CoA; Cylindrospermopsis raciborskii [Chun 2019]
- isovaleryl-CoA + L-arginine -> N-[(4S)-4-amino-7-methyl-5-oxooctyl]guanidine + CO2 + CoA; Cylindrospermopsis raciborskii [Chun 2019]
- L-alanine + acetyl-CoA -> ?; Symbiobacterium thermophilum, Symbiobacterium thermophilum IAM14863 [Kubota 2012]
- L-alanine + pimeloyl-CoA -> 8-amino-7-oxononanoate + CoA + CO2; Escherichia coli, Acetivibrio thermocellus, Thermosynechococcus vestitus, Acetivibrio thermocellus ATCC 27405, Arabidopsis thaliana [Turbeville 2011, Kubota 2012, Cho 2012, Hwang 2010]
- L-alanine + pimeloyl-CoA -> 8-amino-7-oxononanoate + CoA + CO2 (no activity observed with L-serine); Symbiobacterium thermophilum, Symbiobacterium thermophilum IAM14863 [Kubota 2012]
- L-alanine + pimeloyl-CoA -> 8-amino-7-oxononanoate + CoA + CO2 (no activity observed with acetyl-CoA, no activity observed with glycine or L-serine); Aquifex aeolicus, Geobacillus kaustophilus, Geobacillus kaustophilus JCM 12893 [Kubota 2012]
- octanoyl-CoA + L-arginine -> N-[(4S)-4-amino-5-oxododecyl]guanidine + CO2 + CoA; Cylindrospermopsis raciborskii [Chun 2019]
- pimeloyl-[acyl carrier protein] + L-alanine -> 8-amino-7-oxononanoate + CO2 + [acyl carrier protein]; Escherichia coli [Manandhar 2018]
- pimeloyl-CoA + D-alanine -> ?; Mycobacterium tuberculosis [Bhor 2006]
- pimeloyl-CoA + L-alanine -> 8-amino-7-oxononanoate + CO2 + CoA; Escherichia coli, Bacillus subtilis, Bacillus subtilis 168 [Manandhar 2018]
- pimeloyl-CoA + L-alanine -> 8-amino-7-oxononanoate + CoA + CO2 (the enzyme is strictly stereospecific for L-alanine); Arabidopsis thaliana [Pinon 2005]
- pimeloyl-CoA + L-alanine -> ?; Mycobacterium tuberculosis [Bhor 2006]
- pimeloyl-CoA + L-alanine methyl ester -> ? (trapping and determination of the reaction intermediate using the the more stable methyl ester of the substrate, overview); Escherichia coli [Kerbarh 2006]
- propionyl-[acyl-carrier protein] + L-alanine -> 1-[(4S)-4-amino-5-oxoheptyl]guanidine + CO2 + holo-[acyl-carrier protein]; Cylindrospermopsis raciborskii [Chun 2019]
- propionyl-[acyl-carrier protein] + L-arginine -> N-[(4S)-4-amino-5-oxoheptyl]guanidine + CO2 + holo-[acyl-carrier protein]; Cylindrospermopsis raciborskii [Chun 2019]
- propionyl-CoA + L-arginine -> N-[(4S)-4-amino-5-oxoheptyl]guanidine + CO2 + CoA; Cylindrospermopsis raciborskii [Chun 2019]

Cofactors:
- pyridoxal 5'-phosphate; Escherichia coli, Alcaligenes faecalis, Bacillus subtilis, Enterobacter cloacae, Kocuria rosea, Pseudomonas fluorescens, Klebsiella aerogenes, Citrobacter freundii, Erwinia aroidea, Lysinibacillus sphaericus, Mycobacterium tuberculosis, Symbiobacterium thermophilum, Acetivibrio thermocellus, Aquifex aeolicus, Thermosynechococcus vestitus, Geobacillus kaustophilus, Arabidopsis thaliana, Cylindrospermopsis raciborskii [Eidenberg 1968, Otsuka 1988, Izumi 1973a, Spinelli 1996, Webster 1998, Alexeev 1998, Mann 2009, Turbeville 2011, Kubota 2012, Cho 2012, Chun 2019]
- pyridoxal 5'-phosphate (Schiff base formation between D- or L-alanine and pyridoxal-5'-phophate in the active site); Lysinibacillus sphaericus [Ploux 1999]
- pyridoxal 5'-phosphate (dependent on); Lysinibacillus sphaericus, Escherichia coli, Mycobacterium tuberculosis, Arabidopsis thaliana, Mycolicibacterium smegmatis, Bacillus subtilis [Ploux 1992, Izumi 1973a, Ploux 1996, Kerbarh 2006, Bhor 2006, Pinon 2005, Fan 2014, Manandhar 2018]
- pyridoxal 5'-phosphate (dependent on, binding site residues His129, Lys235, and His200 are essential for MsBioF activity in vivo); Mycolicibacterium smegmatis [Fan 2015]
- pyridoxal 5'-phosphate (dependent on, binding structure); Escherichia coli [Alexeev 2006]
- pyridoxal 5'-phosphate (incubation of enzyme with L-alanine but without pyridoxal-5'-phosphate lead to abortive transamination); Lysinibacillus sphaericus [Ploux 1996]
- pyridoxal 5'-phosphate (pyridoxal-5'-phosphate binding site); Escherichia coli [Webster 2000]
- pyridoxal 5'-phosphate (requirement, pyridoxal-5'-phosphate protein, not replaceable by pyridoxal, pyridoxine, pyridoxine 5-phosphate, pyridoxamine, pyridoxamine 5-phosphate); Lysinibacillus sphaericus [Izumi 1973b]

Metals and ions:
- effects of several metal ions on biotin biosynthesis; Lysinibacillus sphaericus [Izumi 1981]
- no metal ion requirement; Lysinibacillus sphaericus [Izumi 1973b]

Activators (+):
- biotin (stimulates); Kocuria rosea, Pseudomonas fluorescens [Izumi 1973a]

Inhibitors (-):
- concentration above 10 mM of Ca2+, Mg2+, and Mn2+ cause slow precipitation of the enzyme; Escherichia coli [Webster 2000]
- inhibition mechanism; no inhibition by 8-amino-7-oxo-8-phosphonononanoic acid; Lysinibacillus sphaericus [Ploux 1999]
- no inhibition by D-alanine; Mycobacterium tuberculosis [Bhor 2006]
- no inhibition by HgCl2, EDTA, 2,2'-dipyridyl, oxalate, KCN, various amino acids; Lysinibacillus sphaericus [Izumi 1973b]
- triazolyl phenyl disulfides as 8-amino-7-oxononanoate synthase inhibitors, overview; Arabidopsis thaliana [Hahn 2015]
- (R)-8-amino-7-oxononanoic acid (no inhibition up to 15 microM with 94.6% ee (S)-enantiomer as substrate, beyond that strong inhibitor of both enzyme forms, binding to active site); Escherichia coli, Mycobacterium tuberculosis [Mann 2009]
- 1,10-phenanthroline (to some extent); Lysinibacillus sphaericus [Izumi 1973b]
- 2,3-dichloronaphthalene-1,4-dione; Arabidopsis thaliana [Cho 2012]
- 2-(furan-2-yl)-1H-benzimidazole; Arabidopsis thaliana [Cho 2012]
- 2-[(1,1,2,2-tetrachloroethyl)sulfanyl]-3a,4,7,7a-tetrahydro-1H-isoindole-1,3(2H)-dione; Arabidopsis thaliana [Cho 2012]
- 2-[(trichloromethyl)sulfanyl]-3a,4,7,7a-tetrahydro-1H-isoindole-1,3(2H)-dione; Arabidopsis thaliana [Cho 2012]
- 2-amino-3-hydroxy-2-methylnonadioic acid (competitive, transition state analogue); Lysinibacillus sphaericus [Ploux 1999]
- 3-([4-[(2-fluorophenyl)amino]phenyl]disulfanyl)-1H-1,2,4-triazole-1-carboxamide; Arabidopsis thaliana [Hahn 2015]
- 3-([4-[(3,4-difluorophenyl)amino]phenyl]disulfanyl)-1H-1,2,4-triazole-1-carboxamide; Arabidopsis thaliana [Hahn 2015]
- 3-([4-[(3,5-difluorophenyl)amino]phenyl]disulfanyl)-1H-1,2,4-triazole-1-carboxamide; Arabidopsis thaliana [Hahn 2015]
- 3-([4-[(4-fluorophenyl)amino]phenyl]disulfanyl)-1H-1,2,4-triazole-1-carboxamide; Arabidopsis thaliana [Hahn 2015]
- 3-([4-[(4-nitrophenyl)amino]phenyl]disulfanyl)-1H-1,2,4-triazole-1-carboxamide; Arabidopsis thaliana [Hahn 2015]
- 3-[[4-(benzylamino)phenyl]disulfanyl]-1H-1,2,4-triazole-1-carboxamide; Arabidopsis thaliana [Hahn 2015]
- 4-(1H-inden-3-yl)naphthalene-1,2-dione; Arabidopsis thaliana [Cho 2012]
- 4-carboxybutyl(1-amino-1-carboxyethyl)phosphonate (competitive, transition state analogue); Lysinibacillus sphaericus [Ploux 1999]
- 5,10-dioxo-5,10-dihydronaphtho[2,3-b][1,4]dithiine-2,3-dicarbonitrile; Arabidopsis thaliana [Cho 2012]
- 5,8-dihydronaphthalene-1,4-dione; Arabidopsis thaliana [Cho 2012]
- 5,8-dihydroxynaphthalene-1,4-dione; Arabidopsis thaliana [Cho 2012]
- 5-hydroxy-2-methylnaphthalene-1,4-dione; Arabidopsis thaliana [Cho 2012]
- 5-hydroxynaphthalene-1,4-dione; Arabidopsis thaliana [Cho 2012]
- 8-amino-7-oxo-8-phosphonononanoic acid (strong inhibition); Lysinibacillus sphaericus [Ploux 1999]
- 8-Amino-7-oxononanoate (product inhibition in vivo); Escherichia coli [Eidenberg 1968]
- 8-amino-7-oxooctanoic acid (achiral analog of substrate, strong inhibitor of both enzyme forms, binding to active site); Mycobacterium tuberculosis [Mann 2009]
- Ag+; Lysinibacillus sphaericus [Izumi 1973b]
- biotin; Bacillus subtilis, Lysinibacillus sphaericus [Izumi 1973a]
- Cd2+ (weak); Lysinibacillus sphaericus [Izumi 1973b]
- citrate (to some extent); Lysinibacillus sphaericus [Izumi 1973b]
- Co2+; Lysinibacillus sphaericus [Izumi 1973b]
- Cu2+; Lysinibacillus sphaericus [Izumi 1973b]
- D-alanine; Lysinibacillus sphaericus, Pseudomonas fluorescens [Izumi 1973a, Izumi 1973b]
- D-alanine (competitive; Schiff base formation between D- or L-alanine and pyridoxal-5'-phophate in the active site); Lysinibacillus sphaericus [Ploux 1999]
- D-cycloserine; Lysinibacillus sphaericus, Daldinia eschscholtzii [Izumi 1973b, Lin 2019]
- D-histidine; Lysinibacillus sphaericus [Izumi 1973a]
- D-KAPA (product inhibition); Mycobacterium tuberculosis [Bhor 2006]
- D-penicillamine (L-enantiomer not as effective); Lysinibacillus sphaericus [Izumi 1973b]
- D/L-histidine; Alcaligenes faecalis, Bacillus subtilis, Citrobacter freundii, Enterobacter cloacae, Erwinia aroidea, Escherichia coli, Klebsiella aerogenes, Kocuria rosea, Lysinibacillus sphaericus, Pseudomonas fluorescens [Izumi 1973a, Izumi 1973b]
- diisopropyl fluorophosphate (to some extent); Lysinibacillus sphaericus [Izumi 1973b]
- glycine; Lysinibacillus sphaericus, Pseudomonas fluorescens [Izumi 1973a, Izumi 1973b]
- hydroxylamine; Lysinibacillus sphaericus [Izumi 1973b]
- isoniazide (to some extent); Lysinibacillus sphaericus [Izumi 1973b]
- L-cysteine; Escherichia coli, Lysinibacillus sphaericus, Pseudomonas fluorescens [Eidenberg 1968, Izumi 1973a]
- L-cysteine (strong); Lysinibacillus sphaericus [Izumi 1973b]
- L-histidine; Lysinibacillus sphaericus [Izumi 1973a]
- L-serine; Lysinibacillus sphaericus, Pseudomonas fluorescens [Izumi 1973a, Izumi 1973b]
- methyl 3-(5,6-dioxo-5,6-dihydronaphthalen-2-yl)propanoate; Arabidopsis thaliana [Cho 2012]
- methyl 3-[8-(1H-inden-3-yl)-5,6-dioxo-5,6-dihydronaphthalen-2-yl]propanoate; Arabidopsis thaliana [Cho 2012]
- methyl 3-[8-[(4-fluorophenyl)amino]-5,6-dioxo-5,6-dihydronaphthalen-2-yl]propanoate; Arabidopsis thaliana [Cho 2012]
- methyl 3-[8-[(4-methylphenyl)amino]-5,6-dioxo-5,6-dihydronaphthalen-2-yl]propanoate; Arabidopsis thaliana [Cho 2012]
- N-(2-fluorophenyl)-3-(phenyldisulphanyl)-1H-1,2,4-triazole-1-carboxamide (i.e. KHG23844, induces 2.3fold higher L-alanine accumulation in the treated Arabidopsis thaliana plants. 45-day old Arabidopsis thaliana plants are completely killed by the compound. Foliar supplement of 1 mM biotin at 1 and 2 days before KHG23844 application effectively recovers the growth inhibition of plants treated with the inhibitor); Arabidopsis thaliana [Hahn 2015]
- N-[dichloro(fluoro)-l4-sulfanyl]-N',N'-dimethyl-N-phenylsulfuric diamide; Arabidopsis thaliana [Cho 2012]
- N-[dichloro(fluoromethyl)-lambda4-sulfanyl]-N',N'-dimethyl-N-(4-methylphenyl)sulfuric diamide; Arabidopsis thaliana [Cho 2012]
- naphthalene-1,2-dione; Arabidopsis thaliana [Cho 2012]
- Ni2+; Lysinibacillus sphaericus [Izumi 1973b]
- phenylhydrazine; Lysinibacillus sphaericus [Izumi 1973b]
- Plumbagin; Daldinia eschscholtzii [Lin 2019]
- pyridoxal 5'-phosphate (high concentrations); Lysinibacillus sphaericus [Izumi 1973a]
- Pyruvic acid; Pseudomonas fluorescens [Izumi 1973a]
- Semicarbazide; Lysinibacillus sphaericus [Izumi 1973b]
- trifluoroalanine (binding structure, irreversible suicide inhibition of the enzyme, involves decarboxylative defluorination of the inhibitor-PLP aldimine followed by attack of the conjugated imine by the amino group of the active site lysine to afford a covalently bound difluorinated intermediate, which can subsequently undergo further HF losses and hydrolysis to afford a 2-(pyridoximine phosphate) acetoyl protein adduct); Escherichia coli [Alexeev 2006]
- triphenyltin acetate; Daldinia eschscholtzii [Lin 2019]
- triphenyltin acetate (herbicidal activity (foliar treatment) under greenhouse conditions); Arabidopsis thaliana [Hwang 2010]
- Zn2+ (weak); Lysinibacillus sphaericus [Izumi 1973b]

Ki:
- dimethyl-8-amino-7-oxooctanoic acid, an achiral substrate analogue, does not inhibit the enzyme; Mycobacterium tuberculosis [Mann 2009]
- 0.0009 mM for 8-amino-7-oxooctanoic acid (achiral substrate analogue, competitive constant, pyridoxamine 5'-phosphate form of enzyme, coupled assay at 37°C with 100 mM N-(2-hydroxyethyl)piperazine-N'-(2-propanesulfonic acid) buffer (pH 8.6), 10 mM ATP, 50 mM NaHCO3, 10 mM MgCl2, dithiobiotin syntetase, 0.1 mM pyridoxal 5'-phosphate, 2.5 mM S-adenosyl-L-methionine and varicous concentrations of (S)-8-amino-7-oxononanoic acid, 0-100 microM inhibitor); Mycobacterium tuberculosis [Mann 2009]
- 0.0017 mM for (R)-8-amino-7-oxononanoic acid (competitive constant, pyridoxamine 5'-phosphate form of enzyme, coupled assay at 37°C with 100 mM N-(2-hydroxyethyl)piperazine-N'-(2-propanesulfonic acid) buffer (pH 8.6), 10 mM ATP, 50 mM NaHCO3, 10 mM MgCl2, dithiobiotin syntetase, 0.1 mM pyridoxal 5'-phosphate, 2.5 mM S-adenosyl-L-methionine and various concentrations of (S)-8-amino-7-oxononanoic acid, 0.2-19.2 microM inhibitor); Mycobacterium tuberculosis [Mann 2009]
- 0.0033 mM for (R)-8-amino-7-oxononanoic acid (uncompetitive constant, pyridoxal 5'-phosphate form of enzyme, coupled assay at 37°C with 100 mM N-(2-hydroxyethyl)piperazine-N'-(2-propanesulfonic acid) buffer (pH 8.6), 10 mM ATP, 50 mM NaHCO3, 10 mM MgCl2, dithiobiotin syntetase, 0.1 mM pyridoxal 5'-phosphate, varicous concentrations of S-adenosyl-L-methionine and 9 microM (S)-8-amino-7-oxononanoic acid, 0.2-20 microM inhibitor); Escherichia coli [Mann 2009]
- 0.0042 mM for 8-amino-7-oxooctanoic acid (achiral substrate analogue, competitive constant, pyridoxal 5'-phosphate form of enzyme, coupled assay at 37°C with 100 mM N-(2-hydroxyethyl)piperazine-N'-(2-propanesulfonic acid) buffer (pH 8.6), 10 mM ATP, 50 mM NaHCO3, 10 mM MgCl2, dithiobiotin syntetase, 0.1 mM pyridoxal 5'-phosphate, varicous concentrations of S-adenosyl-L-methionine and 9 microM (S)-8-amino-7-oxononanoic acid, 0-60 microM inhibitor); Mycobacterium tuberculosis [Mann 2009]
- 0.0059 mM for (R)-8-amino-7-oxononanoic acid (competitive constant, pyridoxal 5'-phosphate form of enzyme, coupled assay at 37°C with 100 mM N-(2-hydroxyethyl)piperazine-N'-(2-propanesulfonic acid) buffer (pH 8.6), 10 mM ATP, 50 mM NaHCO3, 10 mM MgCl2, dithiobiotin syntetase, 0.1 mM pyridoxal 5'-phosphate, varicous concentrations of S-adenosyl-L-methionine and 9 microM (S)-8-amino-7-oxononanoic acid, 0.2-57.3 microM inhibitor); Mycobacterium tuberculosis [Mann 2009]
- 0.007 mM for 8-amino-7-oxo-8-phosphonononanoic acid; Lysinibacillus sphaericus [Ploux 1999]
- 0.0125 mM for 8-amino-7-oxooctanoic acid (achiral substrate analogue, uncompetitive constant, pyridoxamine 5'-phosphate form of enzyme, coupled assay at 37°C with 100 mM N-(2-hydroxyethyl)piperazine-N'-(2-propanesulfonic acid) buffer (pH 8.6), 10 mM ATP, 50 mM NaHCO3, 10 mM MgCl2, dithiobiotin syntetase, 0.1 mM pyridoxal 5'-phosphate, 2.5 mM S-adenosyl-L-methionine and varicous concentrations of (S)-8-amino-7-oxononanoic acid, 0-100 microM inhibitor); Mycobacterium tuberculosis [Mann 2009]
- 0.0134 mM for (R)-8-amino-7-oxononanoic acid (uncompetitive constant, pyridoxal 5'-phosphate form of enzyme, coupled assay at 37°C with 100 mM N-(2-hydroxyethyl)piperazine-N'-(2-propanesulfonic acid) buffer (pH 8.6), 10 mM ATP, 50 mM NaHCO3, 10 mM MgCl2, dithiobiotin syntetase, 0.1 mM pyridoxal 5'-phosphate, varicous concentrations of S-adenosyl-L-methionine and 9 microM (S)-8-amino-7-oxononanoic acid, 0.2-57.3 microM inhibitor); Mycobacterium tuberculosis [Mann 2009]
- 0.0152 mM for 8-amino-7-oxooctanoic acid (achiral substrate analogue, uncompetitive constant, pyridoxal 5'-phosphate form of enzyme, coupled assay at 37°C with 100 mM N-(2-hydroxyethyl)piperazine-N'-(2-propanesulfonic acid) buffer (pH 8.6), 10 mM ATP, 50 mM NaHCO3, 10 mM MgCl2, dithiobiotin syntetase, 0.1 mM pyridoxal 5'-phosphate, varicous concentrations of S-adenosyl-L-methionine and 9 microM (S)-8-amino-7-oxononanoic acid, 0-60 microM inhibitor); Mycobacterium tuberculosis [Mann 2009]
- 0.0153 mM for (R)-8-amino-7-oxononanoic acid (competitive constant, pyridoxal 5'-phosphate form of enzyme, coupled assay at 37°C with 100 mM N-(2-hydroxyethyl)piperazine-N'-(2-propanesulfonic acid) buffer (pH 8.6), 10 mM ATP, 50 mM NaHCO3, 10 mM MgCl2, dithiobiotin syntetase, 0.1 mM pyridoxal 5'-phosphate, varicous concentrations of S-adenosyl-L-methionine and 9 microM (S)-8-amino-7-oxononanoic acid, 0.2-20 microM inhibitor); Escherichia coli [Mann 2009]
- 0.0162 mM for (R)-8-amino-7-oxononanoic acid (uncompetitive constant, pyridoxamine 5'-phosphate form of enzyme, coupled assay at 37°C with 100 mM N-(2-hydroxyethyl)piperazine-N'-(2-propanesulfonic acid) buffer (pH 8.6), 10 mM ATP, 50 mM NaHCO3, 10 mM MgCl2, dithiobiotin syntetase, 0.1 mM pyridoxal 5'-phosphate, 2.5 mM S-adenosyl-L-methionine and various concentrations of (S)-8-amino-7-oxononanoic acid, 0.2-19.2 microM inhibitor); Mycobacterium tuberculosis [Mann 2009]
- 0.068 mM for 4-carboxybutyl(1-amino-1-carboxyethyl)phosphonate; Lysinibacillus sphaericus [Ploux 1999]
- 0.08 mM for 2-amino-3-hydroxy-2-methylnonadioic acid; Lysinibacillus sphaericus [Ploux 1999]
- 0.115 mM for D-KAPA (pH 7.7, 25°C, recombinant enzyme); Mycobacterium tuberculosis [Bhor 2006]
- 0.59 mM for D-alanine; Lysinibacillus sphaericus [Ploux 1999]
- 0.99 mM for L-cysteine; Lysinibacillus sphaericus [Izumi 1973a]
- 1.24 mM for D-alanine; Lysinibacillus sphaericus [Izumi 1973a]
- 1.5 mM for L-serine; Lysinibacillus sphaericus [Izumi 1973a]
- 3.33 mM for glycine; Lysinibacillus sphaericus [Izumi 1973a]
- 3.75 mM for D-histidine; Lysinibacillus sphaericus [Izumi 1973a]
- 5.6 mM for L-histidine; Lysinibacillus sphaericus [Izumi 1973a]

References:
[Izumi 1981] Izumi, Y.; Kano, Y.; Inagaki, K.; Kawase, N.; Tani, Y.; Yamada, H. Characterization of biotin biosynthetic enzymes of Bacillus sphaericus: a dethiobiotin producing bacterium (1981), Agric. Biol. Chem., 45, 1983-1989.
[Eidenberg 1968] Eidenberg, M.A.; Star, C. Synthesis of 7-oxo-8-aminopelargonic acid, a biotin vitamer, in cell-free extracts of Escherichia coli biotin auxotrophs (1968), J. Bacteriol., 96, 1291-1297.
[Ploux 1992] Ploux, O.; Marquet, A. The 8-amino-7-oxopelargonate synthase from Bacillus sphaericus. Purification and preliminary characterization of the cloned enzyme overproduced in Escherichia coli (1992), Biochem. J., 283, 327-331.
[Otsuka 1988] Otsuka, A.J.; Buoncristiani, M.R.; Howard, P.K.; Flamm, J.; Johnson, C.; Yamamoto, R.; Uchida, K.; Cook, C.; Ruppert, J.; Matsuzaki, J. The Escherichia coli biotin biosynthetic enzyme sequences predicted from the nucleotide sequence of the bio operon (1988), J. Biol. Chem., 263, 19577-19585.
[Izumi 1973a] Izumi, Y.; Sato, K.; Tani, Y.; Ogata, K. Distribution of 7-keto-8-aminopelargonic acid synthetase in bacteria and the control mechanism of the enzyme activity (1973), Agric. Biol. Chem., 37, 1335-1340.
[Izumi 1973b] Izumi, Y.; Morita, H.; Tani, Y.; Ogata, K. Partial purification and some properties of a 7-keto-8-aminopelargonic acid synthetase, an enzyme involved in biotin biosynthesis (1973), Agric. Biol. Chem., 37, 1327-1333.
[Ploux 1996] Ploux, O.; Marquet, A. Mechanistic studies on the 8-amino-7-oxopelargonate synthase, a pyridoxal-5'-phosphate-dependent enzyme involved in biotin biosynthesis (1996), Eur. J. Biochem., 236, 301-308.
[Ploux 1999] Ploux, O.; Breyne, O.; Carillon, S.; Marquet, A. Slow-binding and competitive inhibition of 8-amino-7-oxopelargonate synthase, a pyridoxal-5'-phosphate-dependent enzyme involved in biotin biosynthesis, by substrate and intermediate analogs: kinetic and binding studies (1999), Eur. J. Biochem., 259, 63-70.
[Spinelli 1996] Spinelli, S.; Ploux, O.; Marquet, A.; Anguille, C.; Jelsch, C.; Cambillau, C.; Martinez, C. Crystallization and preliminary x-ray study of the 8-amino-7-oxopelargonate synthase from Bacillus sphaericus (1996), Acta Crystallogr. Sect. D, 52, 866-868.
[Webster 1998] Webster, S.P.; Campopiano, D.J.; Alexeev, D.; Alexeeva, M.; Watt, R.M.; Sawyer, L.; Baxter, R.L. Characterization of 8-amino-7-oxononanoate synthase: a bacterial PLP-dependent, acyl CoA condensing enzyme (1998), Biochem. Soc. Trans., 26, S268.
[Alexeev 1998] Alexeev, D.; Alexeeva, M.; Baxter, R.L.; Campopiano, D.J.; Webster, S.P.; Sawyer, L. The crystal structure of 8-amino-7-oxononanoate synthase: a bacterial PLP-dependent, acyl-CoA-condensing enzyme (1998), J. Mol. Biol., 284, 401-419.
[Webster 2000] Webster, S.P.; Alexeev, D.; Campopiano, D.J.; Watt, R.M.; Alexeeva, M.; Sawyer, L.; Baxter, R.L. Mechanism of 8-amino-7-oxononanoate synthase: spectroscopic, kinetic, and crystallographic studies (2000), Biochemistry, 39, 516-528.
[Kerbarh 2006] Kerbarh, O.; Campopiano, D.J.; Baxter, R.L. Mechanism of alpha-oxoamine synthases: identification of the intermediate Claisen product in the 8-amino-7-oxononanoate synthase reaction (2006), Chem. Commun. (Camb. ), 2006, 60-62.
[Bhor 2006] Bhor, V.M.; Dev, S.; Vasanthakumar, G.R.; Kumar, P.; Sinha, S.; Surolia, A. Broad substrate stereospecificity of the Mycobacterium tuberculosis 7-keto-8-aminopelargonic acid synthase: spectroscopic and kinetic studies (2006), J. Biol. Chem., 281, 25076-25088.
[Alexeev 2006] Alexeev, D.; Baxter, R.L.; Campopiano, D.J.; Kerbarh, O.; Sawyer, L.; Tomczyk, N.; Watt, R.; Webster, S.P. Suicide inhibition of alpha-oxamine synthases: structures of the covalent adducts of 8-amino-7-oxononanoate synthase with trifluoroalanine (2006), Org. Biomol. Chem., 4, 1209-1212.
[Pinon 2005] Pinon, V.; Ravanel, S.; Douce, R.; Alban, C. Biotin synthesis in plants. The first committed step of the pathway is catalyzed by a cytosolic 7-keto-8-aminopelargonic acid synthase (2005), Plant Physiol., 139, 1666-1676.
[Mann 2009] Mann, S.; Colliandre, L.; Labesse, G.; Ploux, O. Inhibition of 7,8-diaminopelargonic acid aminotransferase from Mycobacterium tuberculosis by chiral and achiral anologs of its substrate: biological implications (2009), Biochimie, 91, 826-834.
[Turbeville 2011] Turbeville, T.D.; Zhang, J.; Adams, W.C.; Hunter, G.A.; Ferreira, G.C. Functional asymmetry for the active sites of linked 5-aminolevulinate synthase and 8-amino-7-oxononanoate synthase (2011), Arch. Biochem. Biophys., 511, 107-117.
[Kubota 2012] Kubota, T.; Izumi, Y. Detection and characterization of a thermophilic biotin biosynthetic enzyme, 7-keto-8-aminopelargonic acid synthase, from various thermophiles (2012), Biosci. Biotechnol. Biochem., 76, 685-690.
[Cho 2012] Cho, J.; Kang, S.; Choi, J.; Ko, Y.; Hwang, I.; Kang, N. The identification of binding mode for Arabidopsis thaliana 7-keto-8-aminopelargonic acid synthase (AtKAPAS) inhibitors (2012), Bull. Korean Chem. Soc., 33, 1597-1602.
[Hwang 2010] Hwang, I.; Choi, J.; Song, H.; Cho, S.; Lim, H.; Park, N.; Lee, D. Validation of 7-keto-8-aminopelargonic acid synthase as a potential herbicide target with lead compound triphenyltin acetate (2010), Pestic. Biochem. Physiol., 97, 24-31.
[Fan 2014] Fan, S.; Li, D.; Fleming, J.; Hong, Y.; Chen, T.; Zhou, L.; Bi, L.; Wang, D.; Zhang, X.; Chen, G. Purification and X-ray crystallographic analysis of 7-keto-8-aminopelargonic acid (KAPA) synthase from Mycobacterium smegmatis (2014), Acta Crystallogr. Sect. F, 70, 1372-1375.
[Fan 2015] Fan, S.; Li, D.F.; Wang, D.C.; Fleming, J.; Zhang, H.; Zhou, Y.; Zhou, L.; Zhou, J.; Chen, T.; Chen, G.; Zhang, X.E.; Bi, L. Structure and function of Mycobacterium smegmatis 7-keto-8-aminopelargonic acid (KAPA) synthase (2015), Int. J. Biochem. Cell Biol., 58, 71-80.
[Hahn 2015] Hahn, H.G.; Choi, J.S.; Lim, H.K.; Lee, K.I.; Hwang, I.T. Triazolyl phenyl disulfides: 8-amino-7-oxononanoate synthase inhibitors as potential herbicides (2015), Pestic. Biochem. Physiol., 125, 78-83.
[Lin 2019] Lin, L.; Jiang, N.; Wu, H.; Mei, Y.; Yang, J.; Tan, R. Cytotoxic and antibacterial polyketide-indole hybrids synthesized from indole-3-carbinol by Daldinia eschscholzii (2019), Acta Pharm. Sin. B, 9, 369-380 .
[Manandhar 2018] Manandhar, M.; Cronan, J.E. A Canonical biotin synthesis enzyme, 8-amino-7-oxononanoate synthase (BioF), utilizes different acyl chain donors in Bacillus subtilis and Escherichia coli (2018), Appl. Environ. Microbiol., 84, e02084-17 .
[Chun 2019] Chun, S.W.; Narayan, A.R.H. Biocatalytic synthesis of alpha-amino ketones (2019), Synlett, 30, 1269-1274 .